L-tryptophan biosynthesis in Sorangium cellulosum (strain So ce56) (Polyangium cellulosum (strain So ce56))

Class: Amino-acid biosynthesis

Sub-pathway: L-tryptophan from chorismate
Step 2 of 5: Anthranilate phosphoribosyltransferase, gene trpD (sce1100), UniProt A9F0C1, EC 2.4.2.18
  N-(5-phospho-beta-D-ribosyl)anthranilate + diphosphate = 5-phospho-alpha-D-ribose 1-diphosphate + anthranilate [RHEA:11768]
  Cofactors: Mg(2+)
  Evidence for the pathway: by sequence model
